Cda (MGI:MGI:1919519)
Organism: Mus musculus
Type: Gene Ontology causal activity model

Annotated activities:
- Cda has identical protein binding; input Cda [physical interaction: PMID 11591653]